High level microbial production of artemisinin precursors, isoprene and taxol precursors through metabolic engineering of either MVA or MEP pathway
Methylerythritol Phosphate Pathway of Isoprenoid Biosynthesis. Lishan Zhao, et al. Annu Rev Biochem. ;82:497-530. PMC5031371, F9

High level microbial production of artemisinin precursors, isoprene and taxol precursors through metabolic engineering of either MVA or MEP pathway. Isoprenoid production through metabolic engineering normally involves two parts: 1) the production of a common intermediate FPP (59) by FPP synthase from IPP (1) and DMAPP (2) supplied by either the MEP or the MVA pathway (); 2) After FPP, by introducing enzymes specific to a product of interest (e.g., Artemisinin (64), Taxol (68), or Isoprene (69)), E. coli or yeast can then be tailored by introducing the corresponding genes to produce a specific product.
